Ache (MGI:MGI:87876)
GO-CAM causal activity model. Organism: Mus musculus.

Annotated activities:
- Ache has acetylcholinesterase activity [direct assay: PMID 16434405]
- Ache has identical protein binding; input Ache [physical interaction: PMID 8626792]
- Ache has laminin binding; input Lamb1 [physical interaction: PMID 15474030]
- Ache acts causally upstream of or within receptor internalization [mutant phenotype: PMID 14645660]
- Ache acts causally upstream of or within retina development in camera-type eye [mutant phenotype: PMID 15579149]
- Ache acts causally upstream of or within acetylcholine catabolic process [direct assay: PMID 7512968]
- Ache acts causally upstream of or within acetylcholine receptor signaling pathway [mutant phenotype: PMID 14645660]
- Ache acts causally upstream of or within regulation of receptor recycling [mutant phenotype: PMID 14645660]
- Ache has protein binding; input Colq [physical interaction: PMID 20053883]
Other statements:
- Ache (located in basement membrane (part of skeletal muscle tissue)) [direct assay: PMID 7885444]
- Ache (located in cell surface) [direct assay: PMID 16434405]
- Ache (located in extracellular region) [direct assay: PMID 16434405]
- Ache (located in neuromuscular junction (part of skeletal muscle tissue)) [direct assay: PMID 7885444]
- Ache (located in plasma membrane) [direct assay: PMID 8626792]
- Ache (located in synapse) [direct assay: PMID 12533614]